Ubiquinone and other terpenoid-quinone biosynthesis in Plasmodium berghei
Subsystem of iAM_Pb448, a genome-scale metabolic model of Plasmodium berghei. It holds 1 reaction and 1 gene.
The model file names no subsystems; reactions are grouped by the subsystem or pathway that their identifiers have in BiGG, VMH, KEGG or MetaCyc, so a group may be only a fragment of its pathway.

- All-trans-Heptaprenyl diphosphate + Isopentenyl diphosphate → All-trans-Octaprenyl diphosphate + Diphosphate in the cytosol. R05611, encoded by PBANKA_030080.